# arylsulfatase
KEGG ortholog K01130
Symbol: atsA, aslA
EC: 3.1.6.1

Reactions catalysed
Sulfatide + H2O <=> Galactosylceramide + Sulfate (R04856)

Pathways
Sphingolipid metabolism (map00600)
Metabolic pathways (map01100)

Functional classification
Enzymes > 3. Hydrolases > 3.1  Acting on ester bonds > 3.1.6  Sulfuric-ester hydrolases > 3.1.6.1  arylsulfatase (type I)

Genes in model organisms
Escherichia coli K-12 MG1655: aslA
Pseudomonas aeruginosa PAO1: atsA

Cross-references
COG: COG3119
GO: 0004065

References
Berteau O et al. A new type of bacterial sulfatase reveals a novel maturation pathway in prokaryotes. J Biol Chem 281:22464-70 (2006) doi:10.1074/jbc.M602504200
Szameit C et al. The iron sulfur protein AtsB is required for posttranslational formation of formylglycine in the Klebsiella sulfatase. J Biol Chem 274:15375-81 (1999) doi:10.1074/jbc.274.22.15375
Schirmer A and Kolter R. Computational analysis of bacterial sulfatases and their modifying enzymes. Chem Biol 5:R181-6 (1998) PMID:9710560
